# Slc22a5, solute carrier family 22 (organic cation transporter), member 5 (Mus musculus)

Lipid-related gene in the LIPID MAPS Proteome Database (LMP006310). Gene ID 20520. UniProt Q5SX17.

Synonyms: Lstpl; Octn2; jvs
Map Location: 11 B1.3 11 32.02 cM
GO function: carnitine transmembrane transporter activity (IDA); quaternary ammonium group transmembrane transporter activity (IDA)
GO process: adult heart development (IMP); carnitine metabolic process (IMP); carnitine transmembrane transport (IDA); carnitine transport (IDA); locomotory behavior (IMP); mitochondrion organization (IMP); quaternary ammonium group transport (IDA); reproductive structure development (IMP)
GO component: integral component of membrane (IEA); membrane (IC)
Domains: General substrate transporter; Major facilitator superfamily domain; Organic cation transport protein; Sugar transporter, conserved site